# Kinesin-like protein KIFC1 (gene KIFC1, UniProt Q9BW19, HMDBP10766, locus 6p21.3); also called Kinesin-like protein 2, Kinesin-related protein HSET

Organism: Homo sapiens
Location: Nucleus; Cytoplasm; Cytoplasm; cytoskeleton; cytoskeleton; spindle; centrosome; Early endosome
General function: Involved in microtubule motor activity
Specific function: Minus end-directed microtubule-dependent motor required for bipolar spindle formation. May contribute to movement of early endocytic vesicles
Domains: Kinesin (PF00225)

## Associated metabolites
Adenosine triphosphate

## Gene Ontology
Function: hydrolase activity, acting on acid anhydrides, in phosphorus-containing anhydrides; pyrophosphatase activity; nucleoside-triphosphatase activity; motor activity; microtubule motor activity; adenyl nucleotide binding; hydrolase activity; catalytic activity; binding; nucleoside binding; purine nucleoside binding; adenyl ribonucleotide binding; atp binding; hydrolase activity, acting on acid anhydrides
Process: microtubule-based movement; microtubule-based process; cellular process

## References
PMID 14574404, PMID 15489334, PMID 17081983, PMID 17924679, PMID 19007248, PMID 10369922, PMID 8276466, PMID 15843429